Text mining of the figure suggests these Homo sapiens genes: JAK1, JAK2, JAK3, TYK2, STAT1, STAT2, STAT6, STAT3, STAT4

Caption: Schematic illustration of the signaling network of JAK/STATs in IBD. (A) Different receptor families activate distinct sets of JAK molecules. (B) JAK molecules, in turn, phosphorylate assorted STATs. (C) Based on present evidence, these seem to exert either pro-inflammatory (red arrows) or protective (blue arrows) functions concerning the pathogenesis of IBD in adaptive and innate immunity.
Paper: Integrating Immunologic Signaling Networks: The JAK/STAT Pathway in Colitis and Colitis-Associated Cancer. Sebastian Zundler, et al. Vaccines (Basel). 2016 Mar;4(1):5. PMC4810057, F2
Pathway figure: The signaling network of JAK/STATs in IBD
